Ubiquitination of NBN by RNF8 promotes double-strand break repair via homologous recombination (Human).
GO-CAM causal activity model. Organism: Homo sapiens.

Steps, upstream to downstream:
1. chromatin-protein adaptor activity, enabled by MDC1 [direct assay: PMID 18411307, PMID 18583988]
   input: NBN [PMID 18411307, PMID 18583988]
   occurs in: site of double-strand break [PMID 18411307, PMID 18583988]
   part of: protein localization to site of double-strand break [PMID 18411307, PMID 18583988]
   directly positively regulates (+) step 4 (NBN chromatin-protein adaptor activity) [direct assay: PMID 18411307, PMID 18583988]

2. chromatin-protein adaptor activity, enabled by MDC1 [direct assay: PMID 18006705]
   input: RNF8 [PMID 18006705]
   occurs in: site of double-strand break [PMID 16377563, PMID 30898438]
   part of: protein localization to site of double-strand break [PMID 18006705]
   directly positively regulates (+) step 3 (RNF8 ubiquitin protein ligase activity) [direct assay: PMID 18006705]

3. ubiquitin protein ligase activity, enabled by RNF8 [direct assay: PMID 23115235]
   input: NBN [PMID 23115235]
   occurs in: site of double-strand break [PMID 22266820]
   part of: protein K6-linked ubiquitination (part of positive regulation of double-strand break repair via homologous recombination) [PMID 23115235]
   directly positively regulates (+) step 4 (NBN chromatin-protein adaptor activity) [direct assay: PMID 23115235]

4. chromatin-protein adaptor activity, enabled by NBN [direct assay: PMID 18411307, PMID 18583988]
   input: Mre11 complex [PMID 18411307, PMID 18583988]
   occurs in: site of double-strand break [PMID 18411307, PMID 18583988]
   part of: protein localization to site of double-strand break [PMID 18411307, PMID 18583988]

Gene products: MDC1, NBN, RNF8